Target: PCNP
Organism: Homo sapiens
Identifier: Q8WW12
Protein name: PEST proteolytic signal-containing nuclear protein

Regulation collected from pathway and interaction resources:
- UHRF2 (E3 ubiquitin-protein ligase UHRF2) inhibits PCNP [BioGRID, HINT, HPRD, SIGNOR, Wang; PMID 12176013, 14741369, 31487123]

Intercellular roles and location: intracellular
NetPath pathways: Thymic stromal lymphopoietin (TSLP)